mir141 (ZFIN:ZDB-MIRNAG-080506-4)
Organism: Danio rerio
Type: Gene Ontology causal activity model

Annotated activities:
- mir141 acts causally upstream of or within nose development [genetic interaction: PMID 18184563]